UGT1A6 (UDP glucuronosyltransferase 1 family, polypeptide A6)
Signalling relations curated in SPIKE. Organism: Homo sapiens.

- Upstream: HNF4A regulates (effect not stated) UGT1A6 by transcription regulation [Aueviriyavit 2007, PMID 17965524]